Fridamycin E
KEGG compound C12451

Properties:
* Formula: C19H16O7
* Exact mass: 356.0896
* Mol weight: 356.3261

Pathways:
* Biosynthesis of type II polyketide products (map01057)

Cross-references:
* PubChem: 582841
* ChEBI: 31636
* KNApSAcK: C00035317
* 3DMET: B04520
* NIKKAJI: J2.172.944B
